Text mining of the figure suggests these Mus musculus genes: ap, Polb, Tdg

Caption: Competition between short-patch BER repair pathways. In the above example, the T of a T:8oxoG mispair can be removed by TDG or MBD4 and replaced by C (upper pathway) or the 8oxoG can be removed by hOGG1 and replaced by A (lower pathway).
Paper: How does inflammation drive mutagenesis in colorectal cancer?. Chia Wei Hsu, et al. Trends Cancer Res. 2017;12:111-132. PMC6107301, F7
Pathway figure: Competition between short-patch BER repair pathways
